a (2E)-octadec-2-enoyl-[acp domain within a fatty acid synthase] (cpd48849) in ModelSEED biochemistry

formula C32H58N3O9PR2S, charge 0; SMILES *[NH2+][C@@H](COP(=O)([O-])OCC(C)(C)[C@@H](O)C(=O)NCCC(=O)NCCSC(=O)/C=C/CCCCCCCCCCCCCCC)C(*)=O

MetaCyc Octadec-2-enoyl-TYPE-I-FAS-ACPs

Formed in:
- a (3R)-3-hydroxyoctadecanoyl-[acp domain within a fatty acid synthase] <=> H2O + a (2E)-octadec-2-enoyl-[acp domain within a fatty acid synthase] (rxn57595)
- NADP + a stearoyl-[acp domain within a fatty acid synthase] <=> NADPH + H+ + a (2E)-octadec-2-enoyl-[acp domain within a fatty acid synthase] (rxn58077)